Girdin homooligomer
Homo sapiens, CORUM

Girdin is essential for the integrity of the actin cytoskeleton and cell migration.

Functions: actin cytoskeleton organization; cell motility
Purification: coimmunoprecipitation
Reference: PMID 16139227

Subunits (1):
- CCDC88A (coiled-coil and HOOK domain protein 88A): Girdin
